1,2-bis(methylsulfonyl)-1-(2-chloroethyl)hydrazine
organism not stated, Comparative Toxicogenomics Database, MeSH C530954

Interactions in context:
- MGMT protein affects the susceptibility to 1,2-bis(methylsulfonyl)-1-(2-chloroethyl)hydrazine (PMID 25012050)
